(+)-beta-caryophyllene synthase
Rhea reaction RHEA:31815

Enzyme classification: EC 4.2.3.89, (+)-beta-caryophyllene synthase
Equation: (2E,6E)-farnesyl diphosphate = (+)-(E)-beta-caryophyllene + diphosphate
Left side:
- (2E,6E)-farnesyl diphosphate [2-trans,6-trans-farnesyl diphosphate(3−)]: CHEBI:175763; formula C15H25O7P2, charge -3; SMILES CC(C)=CCC/C(C)=C/CC/C(C)=C/COP(=O)([O-])OP(=O)([O-])[O-]
Right side:
- (+)-(E)-beta-caryophyllene [(+)-β-caryophyllene]: CHEBI:63190; formula C15H24, charge 0; SMILES C=C1CC/C=C(\C)CC[C@H]2[C@H]1CC2(C)C
- diphosphate [diphosphate(3−)]: CHEBI:33019; formula HO7P2, charge -3; SMILES O=P([O-])([O-])OP(=O)([O-])O
Reaction SMILES (left to right): CC(C)=CCC/C(C)=C/CC/C(C)=C/COP(=O)([O-])OP(=O)([O-])[O-]>>[H][C@@]12CC(C)(C)[C@@]1([H])CC/C(C)=C/CCC2=C.O=P([O-])([O-])OP(=O)([O-])O
Status: approved, chemically balanced.
Cross-references: MetaCyc RXN-12774; KEGG R09889

Enzymes curated in Swiss-Prot (2 proteins, 2 organisms):
- Phyla dulcis (Aztec sweet herb) (Lippia dulcis): Beta-caryophyllene synthase (J7LJN5; experimental; PMID:22867794)
- Streptomyces griseus subsp. griseus (strain JCM 4626 / CBS 651.72 / NBRC 13350 / KCC S-0626 / ISP 5235): gcoA, (+)-caryolan-1-ol synthase (B1W019; experimental; PMID:21693706)

Literature: PMID:21693706
